A drug

## Properties
Formula: CoCl2
Exact mass: 126.8740
Mol weight: 129.84

## Efficacy
Radioactive agent

This drug is Cobaltous chloride Co 57 (USAN).
KEGG drug D03574
Also called: Cobatope-57 (TN)

## Cross-references
CAS: 16413-89-1
PubChem: 17397690
